A compound

Properties
* Formula: C12H3Cl7O
* Exact mass: 407.8004
* Mol weight: 411.31

This compound is 2,2',3',4,4',5,5'-Heptachloro-3-biphenylol.
KEGG compound C15213

Cross-references
* PubChem: 17396210
* ChEBI: 79726
* NIKKAJI: J1.880.701G
